Organism: Saccharomyces cerevisiae S288C
EC: 3.1.3.84
General function: Involved in phosphatase activity
Specific function: Highly specific phosphatase involved in the metabolism of ADP-ribose 1''-phosphate (Appr1p) which is produced as a consequence of tRNA splicing

Protein: Probable ADP-ribose 1''-phosphate phosphatase YML087W (YMR087W, UniProt Q04299)